Organism: Pyricularia oryzae 70-15
Core enzymes: PKS-NRPS, PKS-NRPS

Genes, in cluster order
- ACE1 (MGG_12447; EHA55860.1; 4034 aa, -): polyketide synthase-nonribosomal peptide synthetase ACE1
- RAP1 (MGG_08391; EHA55861.1; 359 aa, -): trans-acting enoylreductase RAP1
- ORFZ (MGG_08390; EHA55862.1; 424 aa, -): hydrolase ORFZ
- OXR1 (MGG_08389; EHA55863.1; 349 aa, +): short-chain dehydrogenase/reductase OXR1
- MGG_15096 (EHA55864.1; 191 aa, -): hypothetical protein MGG_15096
- CYP1 (MGG_08387; EHA55865.1; 543 aa, +): cytochrome P450 monooxygenase CYP1
- BC2 (MGG_08386; EHA55866.1; 536 aa, -): transcription factor BC2
- OXR2 (MGG_15927; EHA55867.1; 584 aa, -): FAD-linked oxidoreductase OXR2
- CYP2 (MGG_15928; EHA55868.1; 499 aa, -): cytochrome P450 monooxygenase CYP2
- MFS1 (MGG_08384; EHA55869.1; 577 aa, -): major facilitator superfamily transporter MFS1
- ORF3 (MGG_08381; EHA55870.1; 423 aa, -): Diels-Alderase ORF3
- RAP2 (MGG_08380; EHA55871.1; 353 aa, +): trans-acting enoylreductase RAP2
- CYP3 (MGG_08379; EHA55872.1; 530 aa, +): cytochrome P450 monooxygenase CYP3
- CYP4 (MGG_08378; EHA55873.1; 534 aa, +): cytochrome P450 monooxygenase CYP4
- MGG_15929 (EHA55874.1; 51 aa, -): hypothetical protein MGG_15929
- SYN2 (MGG_15097; EHA55875.1; 4120 aa, +): polyketide synthase-nonribosomal peptide synthetase SYN2
- OME1 (MGG_08377; EHA55876.1; 498 aa, +): methyltransferase OME1

References: PMID 29142718, PMID 31644300, doi:10.1021/acs.orglett.9b03372

The cluster makes ACE1 cytochalasan (FunBGCs FBGC00263).